MUSK: pathway-derived functional interactions
Reactome functional interaction network. Organism: Homo sapiens.

MUSK acts on [activation] JAK2.
MUSK acts on and is acted on by [activation] CDC42, RAC1.
MUSK is functionally linked, without direction, to [same complex, shared input] AGRN.
MUSK is functionally linked, without direction, to [same complex] CHRNG, LRP4, PAK2, PAK3, PAK4, PAK5, PAK6, RAPSN.